One subsystem of OptFlux repository model iAC560, a genome-scale metabolic model of Leishmania major strain Friedlin: 18 reactions and 6 genes.

1. arginase, EC 3.5.3.1
   L Arginine + H2O -> L Ornithine + Urea  (glycosome)
   Genes: LmjF35.1480

2. argininosuccinate synthase, reversible, EC 6.3.4.5
   L Aspartate + ATP + L Citrulline <-> AMP + N omega L Arginino succinate + H + Diphosphate  (cytosol)
   Genes: LmjF23.0260

3. Arginyl-tRNA synthetase, EC 6.1.1.19
   L Arginine + ATP + tRNA Arg HOX -> AMP + L Arginyl tRNA Arg + Diphosphate  (cytosol)
   Genes: LmjF27.1310

4. L-glutamate 5-semialdehyde dehydratase (spontaneous)
   L Glutamate 5 semialdehyde <-> 1 Pyrroline 5 carboxylate + H + H2O  (cytosol)

5. pyrroline-5-carboxylate reductase, EC 1.5.1.2
   1 Pyrroline 5 carboxylate + 2 H + Nicotinamide adenine dinucleotide phosphate reduced <-> NADP+ + L Proline  (cytosol)
   Genes: LmjF13.1680

6. Prolyl-tRNA synthetase, EC 6.1.1.15
   ATP + L Proline + tRNA Pro HOX -> AMP + Diphosphate + L Prolyl tRNA Pro  (cytosol)
   Genes: LmjF18.1210

7. L-glutamate 5-semialdehyde dehydratase (spontaneous) mitochondrial
   L Glutamate 5 semialdehyde <-> 1 Pyrroline 5 carboxylate + H + H2O  (mitochondria)

8. 1-pyrroline-5-carboxylate dehydrogenase, mitochondrial, EC 1.5.1.12
   1 Pyrroline 5 carboxylate + 2 H2O + NAD+ -> L Glutamate + H + Nicotinamide adenine dinucleotide reduced  (mitochondria)
   Genes: LmjF03.0200

9. L-glutamate 5-semialdehyde dehydrogenase, EC 1.5.1.12
   L Glutamate 5 semialdehyde + H2O + NAD+ <-> L Glutamate + 2 H + Nicotinamide adenine dinucleotide reduced  (mitochondria)
   Genes: LmjF03.0200

10. pyrroline-5-carboxylate reductase, EC 1.5.1.2
   1 Pyrroline 5 carboxylate + 2 H + Nicotinamide adenine dinucleotide phosphate reduced <-> NADP+ + L Proline  (mitochondria)
   Genes: LmjF13.1680

11. L-hydroxyproline reductase (NAD), EC 1.5.1.2
   L 1 Pyrroline 3 hydroxy 5 carboxylate + 2 H + Nicotinamide adenine dinucleotide reduced -> trans 4 Hydroxy L proline + NAD+  (cytosol)
   Genes: LmjF13.1680

12. L-1-Pyrroline-3-hydroxy-5-carboxylate spontaneous conversion to L-4-Hydroxyglutamate semialdehyde
   L 1 Pyrroline 3 hydroxy 5 carboxylate + H + H2O <-> C05938  (cytosol)

13. L-4-hydroxyglutamate semialdehyde dehydrogenase, mitochondrial, EC 1.5.1.12
   C05938 + H2O + NAD+ <-> 4 Hydroxy L glutamate + 2 H + Nicotinamide adenine dinucleotide reduced  (mitochondria)
   Genes: LmjF03.0200

14. 3-hydroxy-1-pyrroline-5-carboxylate dehydrogenase, EC 1.5.1.12
   L 1 Pyrroline 3 hydroxy 5 carboxylate + 2 H2O + NAD+ -> 4 Hydroxy L glutamate + H + Nicotinamide adenine dinucleotide reduced  (mitochondria)
   Genes: LmjF03.0200

15. L-hydroxyproline reductase (NAD), EC 1.5.1.2
   L 1 Pyrroline 3 hydroxy 5 carboxylate + 2 H + Nicotinamide adenine dinucleotide reduced -> trans 4 Hydroxy L proline + NAD+  (mitochondria)
   Genes: LmjF13.1680

16. L-hydroxyproline dehydrogenase (NAD), mitochondrial, EC 1.5.1.12
   trans 4 Hydroxy L proline + NAD+ -> L 1 Pyrroline 3 hydroxy 5 carboxylate + 2 H + Nicotinamide adenine dinucleotide reduced  (mitochondria)
   Genes: LmjF03.0200

17. L-1-Pyrroline-3-hydroxy-5-carboxylate spontaneous conversion to L-4-Hydroxyglutamate semialdehyde, mitochondrial
   L 1 Pyrroline 3 hydroxy 5 carboxylate + H + H2O <-> C05938  (mitochondria)

18. L-hydroxyproline dehydrogenase (NADP), mitochondrial, EC 1.5.1.12
   trans 4 Hydroxy L proline + NADP+ -> L 1 Pyrroline 3 hydroxy 5 carboxylate + 2 H + Nicotinamide adenine dinucleotide phosphate reduced  (mitochondria)
   Genes: LmjF03.0200

Subsystem: *Arginine and Proline Metabolism